CD36 Signaling in Diabetic Cardiomyopathy
CD36 Signaling in Diabetic Cardiomyopathy. Xudong Zhang, et al. Aging Dis. 2021 Jun;12(3):826-840. PMC8139204, F2

CD36 signaling pathway in cardiomyocytes. Under normal conditions (left), CD36 transfers LCFAs into cardiomyocytes, and LCFAs can promote CD36 transcription via PPARα binding to PPRE. Moreover, CD36 recycling occurs between endosomes and sarcolemma upon physiological stress, such as insulin stress and muscle contraction. During conditions of lipids oversupply (right), increased CD36 activity can enhance LCFA uptake to cause insulin resistance, endosome-sarcolemma recycling abnormalities and increased ROS production. LCFA, long-chain fatty acid; FABPpm, plasma membrane-localized fatty acid binding protein; FABPc, cytoplasmic FABP; TAG, triacylglycerol; DAG, diacylglycerol; Cer, ceramide; FAO, fatty acid oxidation; PPARα, peroxisome proliferator-activated receptor alpha; PPRE, PPAR response element; TSS, transcription start site; AMPK, adenosine 5’-monophosphate (AMP)-activated protein kinase; TBC1D1, Tre-2/BUB2/cdc1 domain family 1; Rabs, Rab GTPase-activating proteins; IRS1, insulin receptor substrate 1; PI3K, phosphatidylinositol 3-kinase; AKT, protein kinase B; AS160, Akt substrate 160; GLUT4, translocation of glucose transport 4; PKC, protein kinase C; V1, v-ATPase sub-complex V1; V0, v-ATPase sub-complex V0; VAMP, vesicle-associated membrane protein.

Automatic matches of the figure's words to Homo sapiens gene names (unchecked): CD36, VAMP2, VAMP3, VAMP4, TBC1D1, IRS1
